MNXR166736: indole-2-monooxygenase

Reaction: indolin-2-one (MNXM1049) + oxidized [NADPH--hemoprotein reductase] (MNXM1090406) + H2O (WATER) = reduced [NADPH--hemoprotein reductase] (MNXM1090405) + indole (MNXM735090) + O2 (MNXM735438)
Not balanced or not checked.
Compounds:
- indolin-2-one (MNXM1049; chebi:31697), C8H7NO, charge 0, SMILES O=C1CC2=C(C=CC=C2)N1
- oxidized [NADPH--hemoprotein reductase] (MNXM1090406; rheaG:11965)
- H2O (WATER; mnx:WATER), H2O, charge 0, SMILES [H]O[H]
- reduced [NADPH--hemoprotein reductase] (MNXM1090405; rheaG:11964)
- indole (MNXM735090; chebi:16881), C8H7N, charge 0, SMILES C1=CC2=C(C=C1)NC=C2
- O2 (MNXM735438; chebi:15379), O2, charge 0, SMILES O=O
EC numbers: 1.14.14.153 (indole-2-monooxygenase)

The same reaction in each source database:
- Rhea 31899: indole + reduced [NADPH--hemoprotein reductase] + O2 = indolin-2-one + oxidized [NADPH--hemoprotein reductase] + H2O + H(+)
